Arachidonate metabolism in Callithrix jacchus (White-tufted-ear marmoset) (Simia Jacchus)

Class: Lipid metabolism

Member: Cytochrome P450 1A2, gene CYP1A2, UniProt O77810, EC 1.14.14.1, 4.2.1.152
  an organic molecule + reduced [NADPH--hemoprotein reductase] + O2 => an alcohol + oxidized [NADPH--hemoprotein reductase] + H2O + H(+) [RHEA:17149]
  17beta-estradiol + reduced [NADPH--hemoprotein reductase] + O2 => 2-hydroxy-17beta-estradiol + oxidized [NADPH--hemoprotein reductase] + H2O + H(+) [RHEA:47212]
  17beta-estradiol + reduced [NADPH--hemoprotein reductase] + O2 => 4-hydroxy-17beta-estradiol + oxidized [NADPH--hemoprotein reductase] + H2O + H(+) [RHEA:47280]
  estrone + reduced [NADPH--hemoprotein reductase] + O2 => 2-hydroxyestrone + oxidized [NADPH--hemoprotein reductase] + H2O + H(+) [RHEA:47208]
  estrone + reduced [NADPH--hemoprotein reductase] + O2 => 4-hydroxyestrone + oxidized [NADPH--hemoprotein reductase] + H2O + H(+) [RHEA:47292]
  cholesterol + reduced [NADPH--hemoprotein reductase] + O2 => 25-hydroxycholesterol + oxidized [NADPH--hemoprotein reductase] + H2O + H(+) [RHEA:50256]
  all-trans-retinol + reduced [NADPH--hemoprotein reductase] + O2 => all-trans-retinal + oxidized [NADPH--hemoprotein reductase] + 2 H2O + H(+) [RHEA:42092]
  all-trans-retinal + reduced [NADPH--hemoprotein reductase] + O2 => all-trans-retinoate + oxidized [NADPH--hemoprotein reductase] + H2O + 2 H(+) [RHEA:42088]
  (5Z,8Z,11Z,14Z)-eicosatetraenoate + reduced [NADPH--hemoprotein reductase] + O2 => (14R,15S)-epoxy-(5Z,8Z,11Z)-eicosatrienoate + oxidized [NADPH--hemoprotein reductase] + H2O + H(+) [RHEA:49860]
  (5Z,8Z,11Z,14Z)-eicosatetraenoate + reduced [NADPH--hemoprotein reductase] + O2 => (14S,15R)-epoxy-(5Z,8Z,11Z)-eicosatrienoate + oxidized [NADPH--hemoprotein reductase] + H2O + H(+) [RHEA:49856]
  (5Z,8Z,11Z,14Z,17Z)-eicosapentaenoate + reduced [NADPH--hemoprotein reductase] + O2 => (17R,18S)-epoxy-(5Z,8Z,11Z,14Z)-eicosatetraenoate + oxidized [NADPH--hemoprotein reductase] + H2O + H(+) [RHEA:39779]
  (4Z,7Z,10Z,13Z,16Z,19Z)-docosahexaenoate + reduced [NADPH--hemoprotein reductase] + O2 => (19R,20S)-epoxy-(4Z,7Z,10Z,13Z,16Z)-docosapentaenoate + oxidized [NADPH--hemoprotein reductase] + H2O + H(+) [RHEA:52120]
  (5S)-hydroperoxy-(6E,8Z,11Z,14Z)-eicosatetraenoate => 5-oxo-(6E,8Z,11Z,14Z)-eicosatetraenoate + H2O [RHEA:48632]
  (12S)-hydroperoxy-(5Z,8Z,10E,14Z)-eicosatetraenoate => 12-oxo-(5Z,8Z,10E,14Z)-eicosatetraenoate + H2O [RHEA:37947]
  (15S)-hydroperoxy-(5Z,8Z,11Z,13E)-eicosatetraenoate => 15-oxo-(5Z,8Z,11Z,13E)-eicosatetraenoate + H2O [RHEA:48636]
  (13S)-hydroperoxy-(9Z,11E)-octadecadienoate => 13-oxo-(9Z,11E)-octadecadienoate + H2O [RHEA:48716]
  (5Z,8Z,11Z,14Z)-eicosatetraenoate + reduced [NADPH--hemoprotein reductase] + O2 => 13-hydroxy-(5Z,8Z,11Z,14Z)-eicosatetraenoate + oxidized [NADPH--hemoprotein reductase] + H2O + H(+) [RHEA:52292]
  (5Z,8Z,11Z,14Z)-eicosatetraenoate + reduced [NADPH--hemoprotein reductase] + O2 => 19-hydroxy-(5Z,8Z,11Z,14Z)-eicosatetraenoate + oxidized [NADPH--hemoprotein reductase] + H2O + H(+) [RHEA:39759]
  (9Z,12Z)-octadecadienoate + reduced [NADPH--hemoprotein reductase] + O2 => 11-hydroxy-(9Z,12Z)-octadecadienoate + oxidized [NADPH--hemoprotein reductase] + H2O + H(+) [RHEA:52284]
  Cofactors: heme
  Location: Endoplasmic reticulum membrane; Peripheral membrane protein. Microsome membrane; Peripheral membrane protein
  Function: A cytochrome P450 monooxygenase involved in the metabolism of various endogenous substrates, including fatty acids, steroid hormones and vitamins. Mechanistically, uses molecular oxygen inserting one oxygen atom into a substrate, and reducing the second into a water molecule, with two electrons provided by NADPH via cytochrome P450 reductase (NADPH--hemoprotein reductase). Catalyzes the hydroxylation of carbon-hydrogen bonds. Exhibits high catalytic activity for the formation of hydroxyestrogens from estrone (E1) and 17beta-estradiol (E2), namely 2-hydroxy E1 and E2. Metabolizes cholesterol toward 25-hydroxycholesterol, a physiological regulator of cellular cholesterol homeostasis. May act as a major enzyme for all-trans retinoic acid biosynthesis in the liver. Catalyzes two successive oxidative transformation of all-trans retinol to all-trans retinal and then to the active form all-trans retinoic acid. Primarily catalyzes stereoselective epoxidation of the last double bond of polyunsaturated fatty acids (PUFA), displaying a strong preference for the (R,S) stereoisomer. Catalyzes bisallylic hydroxylation and omega-1 hydroxylation of PUFA. May also participate in eicosanoids metabolism by converting hydroperoxide species into oxo metabolites (lipoxygenase-like reaction, NADPH-independent). Plays a role in the oxidative metabolism of xenobiotics. Catalyzes the N-hydroxylation of heterocyclic amines and the O-deethylation of phenacetin. Metabolizes caffeine via N3-demethylation.
  Evidence for the pathway: by similarity
